Acvr2a (MGI:MGI:102806)
GO-CAM causal activity model. Organism: Mus musculus.

Annotated activities:
- Acvr2a has activin binding; input Acvr2a [physical interaction: PMID 1646080]
- Acvr2a has growth factor binding [mutant phenotype: PMID 12414726]
- Acvr2a has growth factor binding; input Mstn [physical interaction: PMID 11459935]
- Acvr2a has identical protein binding; input Acvr2a [physical interaction: PMID 8612709]
- Acvr2a acts causally upstream of or within determination of left/right symmetry [genetic interaction: PMID 16991118]
- Acvr2a acts causally upstream of or within BMP signaling pathway [sequence orthology: PMID 17472960]
- Acvr2a acts causally upstream of or within penile erection [mutant phenotype: PMID 16093358]
- Acvr2a acts causally upstream of or within positive regulation of protein phosphorylation [sequence orthology: PMID 17472960]
- Acvr2a acts causally upstream of or within anterior/posterior pattern specification (occurs in trunk paraxial mesenchyme) [genetic interaction: PMID 16991118]
- Acvr2a acts causally upstream of or within mesoderm development [genetic interaction: PMID 10452853]
- Acvr2a acts causally upstream of or within Sertoli cell proliferation [mutant phenotype: PMID 11416011]
- Acvr2a acts causally upstream of or within spermatogenesis [genetic interaction: PMID 11459797]
- Acvr2a acts causally upstream of or within BMP signaling pathway (occurs in smooth muscle cell) [mutant phenotype: PMID 17472960]
- Acvr2a acts causally upstream of or within gastrulation with mouth forming second [genetic interaction: PMID 10452853]
- Acvr2a acts causally upstream of or within odontogenesis of dentin-containing tooth [genetic interaction: PMID 16330774]
- Acvr2a acts causally upstream of or within sperm ejaculation [mutant phenotype: PMID 16093358]
- Acvr2a acts causally upstream of or within regulation of nitric oxide biosynthetic process [mutant phenotype: PMID 16093358]
- Acvr2a acts causally upstream of or within male gonad development [mutant phenotype: PMID 7885474]
- Acvr2a acts causally upstream of or within regulation of signal transduction [direct assay: PMID 17936261]
- Acvr2a acts causally upstream of or within anterior/posterior pattern specification (occurs in head paraxial mesenchyme) [genetic interaction: PMID 16991118]
- Acvr2a acts causally upstream of or within embryonic skeletal system development [mutant phenotype: PMID 7885474]
- Acvr2a acts causally upstream of or within anterior/posterior pattern specification [genetic interaction: PMID 10452853]